Type: protein
Organism: Homo sapiens

Curated causal relations that act on it:
1. Ub:E2 (complex: E2 conjugating enzyme, Ubiquitin) up-regulates the activity of [this protein] by ubiquitination.
  Evidence (PMID 34199813; Homo sapiens): The ubiquitination process is mediated sequentially by three classes of enzymes consisting of a Ub-activating enzyme E1, a Ub-conjugating enzyme E2, and a Ub ligase E3. Ub is first activated by E1 in an adenosine 5′-triphosphate (ATP)-dependent manner t

Regulated entity: IRF2BP1
Identifier: Q8IU81
Protein name: Interferon regulatory factor 2-binding protein 1